MetaCyc pathway: glucosylglycerate biosynthesis II

1 reaction in ModelSEED biochemistry, ordered through shared intermediates.

1. rxn16508 | ADP-glucose:D-glycerate 2-alpha-D-glucosyltransferase | Glycerate + ADPglucose <=> ADP + H+ + 2-O-(alpha-D-Glucopyranosyl)-D-glycerate | EC 2.4.1.268; dG'0 -1.1 +/- 0.7 kcal/mol (eQuilibrator)

Classes: Glucosylglycerate Biosynthesis; Mannosylglucosylglycerate Biosynthesis; Organic Solute Biosynthesis; Metabolic Regulator Biosynthesis

Contained in: mannosylglucosylglycerate biosynthesis II